Olfr420 (MGI:MGI:3030254)
Organism: Mus musculus
Type: Gene Ontology causal activity model

Annotated activities:
- Or6k2 acts causally upstream of or within sensory perception of smell [PMID 14611657]
- Or6k2 acts causally upstream of or within G protein-coupled receptor signaling pathway [PMID 14611657]
- Or6k2 has olfactory receptor activity [PMID 14611657]
Other statements:
- Or6k2 (located in membrane) [PMID 14611657]